# Mebendazole Action Pathway (SMP0126407, PW128003)

Organism: Homo sapiens
Category: Metabolite Pathway / Drug Action

## Proteins
Tubulin beta chain (TUBB, P07437); Solute carrier family 2, facilitated glucose transporter member 2 (SLC2A2, P11168)

## Compounds and other labels in the diagram
Adenosine triphosphate; D-Glucose; Glucose; Magnesium; Mebendazole

## Summary
Mebendazole is a synthetic benzimidazole anthelmintic used to treat helminth infections. This drug is used for the treatment of Enterobius vermicularis (pinworm), Trichuris trichiura (whipworm), Ascaris lumbricoides (common roundworm), Ancylostoma duodenal (common hookworm), Necator americanus (American hookworm) infections. Mebendazole causes degenerative alterations in the worm by binding to the colchicine-sensitive site of tubulin, thus inhibiting its polymerization into microtubules. The loss of the cytoplasmic microtubules leads to impaired uptake of glucose by the larval and adult stages of the susceptible parasites and depletes their glycogen stores. Degenerative changes in the endoplasmic reticulum, the mitochondria, and the subsequent release of lysosomes result in decreased production of adenosine triphosphate (ATP). Due to diminished concentration in ATP, the parasite eventually dies. Mebendazole is administered as an oral tablet.

## References
PMID 29126136, PMID 8139621, PMID 15500920, PMID 11444621, PMID 12099434